yangonin biosynthesis

Organisms with evidence: Piper methysticum, Humulus lupulus
Source: MetaCyc
The source copy stores no step order; order and directions below are inferred from shared metabolites.

Identifier: PWY-8104
Pathway class: Phenylpropanoid Derivative Biosynthesis
Part of: superpathway of kavalactone biosynthesis
Expected taxonomic range: Piper

Reaction steps:
1. (6E)-7-(4-hydroxyphenyl)-3,5-dioxohept-6-enoyl-[styrylpyrone synthase] => bis-noryangonin + an [acp] domain within a polyketide synthase + H+ (RXN-21008)
   enzyme: styrylpyrone synthase 2 [Piper methysticum], encoded by SPS2
   enzyme: styrylpyrone synthase 2 [Humulus lupulus], encoded by CHS (Q9FEY5), CHS2 (Q93V86)
   follows step 2
2. (E)-4-coumaroyl-CoA + 2 malonyl-CoA + 2 H+ + an [acp] domain within a polyketide synthase => (6E)-7-(4-hydroxyphenyl)-3,5-dioxohept-6-enoyl-[styrylpyrone synthase] + 3 coenzyme A + 2 CO2 (RXN-21007)
   enzyme: styrylpyrone synthase 2 [Piper methysticum], encoded by SPS2
   enzyme: styrylpyrone synthase 2 [Humulus lupulus], encoded by CHS (Q9FEY5), CHS2 (Q93V86)
3. bis-noryangonin + 2 S-adenosyl-L-methionine => yangonin + 2 S-adenosyl-L-homocysteine + H+ (EC 2.1.1.M67; RXN-21009)
   enzyme: yangonin synthase, gene not recorded (protein styrylpyrone O-methyltransferase 1)
   enzyme: yangonin synthase [Piper methysticum], encoded by KOMT1
   follows step 1

Genes (4): SPS2, CHS, CHS2, KOMT1
